MNXR202367: secondary-alkyl amine dehydrogenase [NAD(P)(+)]

Reaction: NADH + H(+) + 4-oxopentanoate + NH4(+) = (S)-4-aminopentanoate + NAD(+) + H2O
Mass and charge balanced.
Compounds:
- NADH (MNXM10; chebi:57945), C21H27N7O14P2, charge -2, SMILES NC(=O)C1=CN([C@@H]2O[C@H](COP(=O)([O-])OP(=O)([O-])OC[C@H]3O[C@@H](N4C=NC5=C4N=CN=C5N)[C@H](O)[C@@H]3O)[C@@H](O)[C@H]2O)C=CC1
- H(+) (MNXM1; mnx:PROTON), H, charge 1, SMILES [H+]
- 4-oxopentanoate (MNXM37702; chebi:39150), C5H7O3, charge -1, SMILES CC(=O)CCC(=O)[O-]
- NH4(+) (MNXM729302; chebi:28938), H4N, charge 1, SMILES [H][N+]([H])([H])[H]
- (S)-4-aminopentanoate (MNXM29219; chebi:194493), C5H11NO2, charge 0, SMILES C[C@H]([NH3+])CCC(=O)[O-]
- NAD(+) (MNXM8; chebi:57540), C21H26N7O14P2, charge -1, SMILES NC(=O)C1=CC=C[N+]([C@@H]2O[C@H](COP(=O)([O-])OP(=O)([O-])OC[C@H]3O[C@@H](N4C=NC5=C4N=CN=C5N)[C@H](O)[C@@H]3O)[C@@H](O)[C@H]2O)=C1
- H2O (WATER; mnx:WATER), H2O, charge 0, SMILES [H]O[H]
EC numbers: 1.4.1.28 (secondary-alkyl amine dehydrogenase [NAD(P)(+)])

The same reaction in each source database:
- MetaCyc RXN-22977: (4S)-4-aminopentanoate + NAD+ + H2O <=> 4-oxopentanoate + ammonia + NADH + 2 H+
- Rhea 75923: (S)-4-aminopentanoate + NAD(+) + H2O = 4-oxopentanoate + NH4(+) + NADH + H(+)
